cis-muuroladiene synthase
EC 4.2.3.67
Class: Lyases > Carbon-oxygen lyases > Acting on phosphates
Systematic name: (2E,6E)-farnesyl-diphosphate diphosphate-lyase (cis-muuroladiene-forming)
Also called: MxpSS1

## Reaction
  (1) (2E,6E)-farnesyl diphosphate = cis-muurola-3,5-diene + diphosphate
  (2) (2E,6E)-farnesyl diphosphate = cis-muurola-4(14),5-diene + diphosphate

## Reactions in KEGG
  trans,trans-Farnesyl diphosphate <=> cis-Muurola-3,5-diene + Diphosphate (R09626)
  trans,trans-Farnesyl diphosphate <=> cis-Muurola-4(14),5-diene + Diphosphate (R09627)

## Substrates
  (2E,6E)-farnesyl diphosphate

## Products
  cis-muurola-3,5-diene; diphosphate; cis-muurola-4(14),5-diene

## Pathways
  Sesquiterpenoid and triterpenoid biosynthesis (map00909)

## Comment
  The recombinant enzyme from black peppermint (Mentha x piperita) gave a mixture of cis-muurola-3,5-diene (45%) and cis-muurola-4(14),5-diene (43%).

## Orthologs
  cis-muuroladiene synthase (MXPSS1, K15809)

## History
  EC 4.2.3.67 created 2011

## References
  Prosser IM et al. Cloning and functional characterisation of a cis-muuroladiene synthase from black peppermint (Menthaxpiperita) and direct evidence for a chemotype unable to synthesise farnesene. Phytochemistry 67:1564-71 (2006) PMID:16083926
